MNXR130453: adenosine kinase

Reaction: Vidarabine phosphate (USAN) + ADP = H(+) + ATP + adenine arabinoside
Mass and charge balanced.
Compounds:
- Vidarabine phosphate (USAN) (MNXM166716; keggD:D06299), C10H14N5O7P, charge 0, SMILES NC1=NC=NC2=C1N=CN2[C@@H]1O[C@H](COP(=O)(O)O)[C@@H](O)[C@@H]1O
- ADP (MNXM40333; chebi:456216), C10H12N5O10P2, charge -3, SMILES NC1=NC=NC2=C1N=CN2[C@@H]1O[C@H](COP(=O)([O-])OP(=O)([O-])[O-])[C@@H](O)[C@H]1O
- H(+) (MNXM1; mnx:PROTON), H, charge 1, SMILES [H+]
- ATP (MNXM3; chebi:30616), C10H12N5O13P3, charge -4, SMILES NC1=NC=NC2=C1N=CN2[C@@H]1O[C@H](COP(=O)([O-])OP(=O)([O-])OP(=O)([O-])[O-])[C@@H](O)[C@H]1O
- adenine arabinoside (MNXM728500; chebi:45327), C10H13N5O4, charge 0, SMILES NC1=NC=NC2=C1N=CN2[C@@H]1O[C@H](CO)[C@@H](O)[C@@H]1O
EC numbers: 2.7.1.20 (adenosine kinase); 2.7.1.74 (deoxycytidine kinase)

The same reaction in each source database:
- SABIO-RK 11373: ATP + Vidarabine = ADP + 9-beta-D-Arabinofuranosyladenine 5'-monophosphate
